D-fructofuranose 6-phosphate(2-)
Type: small molecule
Organism: Homo sapiens
Identifier: CHEBI:61527

Curated causal relations that act on it:
- GFPT1 (Glutamine--fructose-6-phosphate aminotransferase [isomerizing] 1) down-regulates the quantity of D-fructofuranose 6-phosphate(2-) (small molecule) by chemical modification.
  Evidence (PMID 21310273; Homo sapiens): GFPT1 catalyzes the transfer of an amino group from glutamine onto fructose-6-phosphate, yielding glucosamine-6-phosphate (GlcN-6-P) and glutamate. This transamidase reaction has been identified as the first and rate-limiting step of the hexosamine biosynthesis pathway, which is the obligatory source of essential amino sugars for the synthesis of glycoproteins, glycolipids, and proteoglycans